bacteriochlorophyllide a (cpd41710) in ModelSEED biochemistry

formula C35H35MgN4O6, charge -1; SMILES CC[C@H]1C2=[N+]3C(=Cc4c(C(C)=O)c(C)c5[n]4[Mg-2]34[n]3c(c(C)c6c3=C(C3=[N+]4C(=C5)[C@@H](C)[C@@H]3CCC(=O)[O-])C(C(=O)OC)C6=O)=C2)[C@@H]1C; InChIKey PITKREQFRFXQNM-BMDYGYKFSA-N

Synonyms: {3-[(3S,4S,13R,14R)-9-acetyl-14-ethyl-21-(methoxycarbonyl)-4,8,13,18-tetramethyl-20-oxo-13,14-dihydrophorbin-3-yl-kappa(4)N(23),N(24),N(25),N(26)]propanoato(4-)}magnesate(2-)

ChEBI 90795

Formed in:
- NAD + 3-deacetyl-3-(1-hydroxyethyl)bacteriochlorophyllide a <=> NADH + H+ + bacteriochlorophyllide a (rxn49298)
Consumed in:
- ADP + Phosphate + bacteriochlorophyllide a + 2 oxidized [2Fe-2S]-[ferredoxin] <=> H2O + ATP + H+ + 3-acetyl-3-devinylchlorophyllide a + 2 reduced [2Fe-2S]-[ferredoxin] (rxn52723)
- H+ + Geranylgeranyl diphosphate + bacteriochlorophyllide a <=> PPi + geranylgeranyl-bacteriochlorophyllide a (rxn52770)